yeast-GEM: Transport between c and e
Organism: Saccharomyces cerevisiae S288C
1 reaction.

- heme a [cytoplasm] ⇌ heme a [extracellular]. heme a transport, cytoplasm-extracellular, no gene assigned.